EC 2.3.1.200: lipoyl amidotransferase

Class: Transferases (EC 2.-.-.-) > Acyltransferases (EC 2.3.-.-) > Transferring groups other than amino-acyl groups (EC 2.3.1.-)
Reaction catalysed:
- N(6)-[(R)-lipoyl]-L-lysyl-[glycine-cleavage complex H protein] + L-lysyl-[lipoyl-carrier protein] = L-lysyl-[glycine-cleavage complex H protein] + N(6)-[(R)-lipoyl]-L-lysyl-[lipoyl-carrier protein]
Rhea reactions: N(6)-[(R)-lipoyl]-L-lysyl-[glycine-cleavage complex H protein] + L-lysyl-[lipoyl-carrier protein] = L-lysyl-[glycine-cleavage complex H protein] + N(6)-[(R)-lipoyl]-L-lysyl-[lipoyl-carrier protein] (RHEA:16413)
Comments:
- In the bacterium Listeria monocytogenes the enzyme takes part in a pathway for scavenging of lipoic acid.
- The enzyme is bound to 2-oxo-acid dehydrogenases such as the pyruvate dehydrogenase complex, where it transfers the lipoyl moiety from lipoyl-[glycine cleavage system H] to the E2 subunits of the complexes.
Pathways recorded on its proteins:
- Protein modification; protein lipoylation via exogenous pathway; protein N(6)-(lipoyl)lysine from lipoate (3)
- Protein modification; protein lipoylation via exogenous pathway (1)

Swiss-Prot proteins (4 in 4 organisms):
- Bos taurus (Bovine): LIPT1 (O46419)
- Homo sapiens (Human): LIPT1 (Q9Y234)
- Listeria monocytogenes serovar 1/2a (strain ATCC BAA-679 / EGD-e): lipL (Q8Y489)
- Mus musculus (Mouse): Lipt1 (Q8VCM4)
